3-oxo-5alpha-steroid:(acceptor) delta4-oxidoreductase
KEGG reaction R04827

Equation:
4-Cholesten-7alpha,12alpha-diol-3-one + Reduced acceptor <=> 7alpha,12alpha-Dihydroxy-5alpha-cholestan-3-one + Acceptor

Compounds:
- Acceptor (C00028)
- Reduced acceptor (C00030)
- 7alpha,12alpha-Dihydroxy-5alpha-cholestan-3-one (C05458, C27H46O3)
- 4-Cholesten-7alpha,12alpha-diol-3-one (C17339, C27H44O3)

Substrate-product pairs:
- 7alpha,12alpha-Dihydroxy-5alpha-cholestan-3-one / 4-Cholesten-7alpha,12alpha-diol-3-one (RC00145)

Enzymes:
- 3-oxo-5alpha-steroid 4-dehydrogenase (acceptor) (EC 1.3.99.5)
